EC 3.2.1.20: alpha-glucosidase (BRENDA) (part 2 of 27)
Reaction: Hydrolysis of terminal, non-reducing (1->4)-linked alpha-D-glucose residues with release of D-glucose

Protein (continued):
- further papers [Brown 1990, Schiraldi 2004, Haseltine 1999b, Nawaz 2015, Diaz-Sotomayor 2013, Kim 2014, Lin 2012, Zeng 2012, Carvalho 2006, De Oliveira 2016, Yang 2016, Li 2019, Jhong 2015, Kim 2017, Cuebas-Irizarry 2017, Luo 2016]
- 3 alpha-glucosidase, acid type I, acid type II and neutral enzyme; Oncorhynchus mykiss [Mehrani 1993]
- 3 alpha-glucosidases: alpha-glucosidase 1, alpha-glucosidase 2, alpha-glucosidase 3; Pisum sativum [Beers 1990]
- 39E; Thermoanaerobacter thermohydrosulfuricus, Thermoanaerobacter thermohydrosulfuricus 39E [Saha 1991]
- 95-1; Bacteroides thetaiotaomicron, Bacteroides thetaiotaomicron 95-1 [Smith 1991]
- ATCC 21591; Bacillus sp. (in: Bacteria) [Kelly 1983]
- ATCC 42418; Aspergillus niger [Duan 1995]
- Berk. Sing.; Lentinula edodes [Yamasaki 1978]
- CBS 1809; Lipomyces starkeyi, Lipomyces starkeyi CBS 1809 [Kelly 1985]
- CMI 1696; Paecilomyces variotii, Paecilomyces variotii CMI 1696 [O'Mahony 1987]
- DSM411; [Bacillus] caldovelox, [Bacillus] caldovelox DSM 411 [Giblin 1987]
- IFO 3532; Lactobacillus acidophilus [Li 1983]
- KZ; Saccharomycopsis fibuligera, Saccharomycopsis fibuligera KZ [Reiser 1995]
- L. cultivar Yashiromochi; Oryza sativa [Yamasaki 1980]
- L. cv. Shinsetsu; glucosidase I and II; Oryza sativa [Matsui 1988, Takahashi 1971]
- L. cv. Tamanishiki; Glycine max [Yamasaki 1985b]
- L. var. saccharata; Zea mays [Matsui 1981]
- NCIB 6346; Bacillus licheniformis [Thirunavukkarasu 1984]
- Norin No. 16; Oryza sativa [Yamasaki 1985a]
- SAM1606; Bacillus sp. (in: Bacteria), Bacillus sp. (in: Bacteria) SAM1606 [Nakao 1994]
- adult male Albino Swiss mice; Mus musculus [Martini 2007]
- alpha-glucosidase AB and alpha-glucosidase C; Homo sapiens [Martiniuk 1981]
- alpha-glucosidase II in germinating seeds; Panicum miliaceum [Yamasaki 2005]
- alpha-glucosidase III; Apis mellifera [Nishimoto 2001]
- at least 3 alpha-glucosidases; Arabidopsis sp. [Monroe 1999]
- cattle; Bos taurus [Bruni 1970]
- color variant strain; Aureobasidium pullulans [Saha 1993]
- enterophatogenic strains produce significantly more maltase than non-pathogenic strains; Escherichia coli [Olusanya 1986]
- enzyme TcaAG; Thermus caldophilus, Thermus caldophilus GK24 [Nashiru 2001]
- flint corn; Zea mays subsp. mays [Hakamata 2005]
- gene MAL2w, enzyme MAL2; Solanum tuberosum [Taylor 2001]
- gene malA; Saccharolobus solfataricus [Ernst 2005]
- isozymes HBGase I-III; Apis mellifera [Hakamata 2005]
- parasitic protist, 2 isozymes 1 and 2; Trichomonas vaginalis [Ter Kuile 2000]
- patients with infantile Pompe disease; Homo sapiens [Zhang 2006]
- resolution of the alpha-glucosidase system into two enzymes: alpha-glucosidase and maltase; Bacillus licheniformis [Kelly 1986]
- sandfly, Phlebotomus papatasi, infected; Crithidia fasciculata, Herpetomonas muscarum, Leishmania braziliensis, Leishmania donovani, Leishmania infantum, Leishmania major [Jacoboson 2001, Jacobson 2001]
- several strains; Phaffia rhodozyma [Marin 2006]
- strain ATCC 15703; Bifidobacterium adolescentis [Harinantenaina 2008]
- strain ATCC12016; Geobacillus stearothermophilus, Geobacillus stearothermophilus ATCC 12016 [Tsujimoto 2007]
- strain DSM 3638; Pyrococcus furiosus [Chang 2001]
- strains A333, A343, F84a, F84b, E134 and stearothermophilus ATCC 12980, ATCC 43223, ATCC 7953 and thermoglucosidasius DSM 2542; Geobacillus sp. [Coleri 2009]
- strains D-346, ATCC 56960, and 727-14C, ATCC 56959; Saccharomyces cerevisiae [Yamamoto 2004]
- sugar beet; Beta vulgaris [Hakamata 2005]
- two isozymes encoded by genes gluA and gluB; Cronobacter sakazakii, Cronobacter sakazakii 858 [Lehner 2006]
- type Malaga and type Palestina; Saccharomyces cerevisiae [Brizova 1992]
- var. Riesling; Vitis vinifera [Peruffo 1978]
- var. coprophilum, filamentous fungus, strain ATCC 1645; Thermochaetoides thermophila [Giannesi 2006]
- A0A1S6JYL1; Alkalihalophilus pseudofirmus, Alkalihalophilus pseudofirmus 703 [Wang 2017b]
- A4WMH3; Pyrobaculum arsenaticum, Pyrobaculum arsenaticum DSM 13514 [Jung 2016]
- agdB (Q9C1S7) (alpha-glucosidase B, i.e. AgdB); Aspergillus nidulans, Aspergillus nidulans ABPU1 [Kato 2002]
- Agl (A0PCH8); Aspergillus niger [Ma 2017, Wang 2017a]
- agl1 (Q9C0Y4); Schizosaccharomyces pombe [Okuyama 2005]
- AGL97 (Q9LLY2) (gene agl97); Hordeum vulgare [Naested 2006]
- aglA (O33830) (enzyme AglA, gene aglA); Thermotoga maritima [Raasch 2000]
- aglA (P56526); Aspergillus niger [Casa-Villegas 2017]
- aglA (P56526) (gene aglA); Aspergillus niger, Aspergillus niger GN-3 [Ogawa 2006]
- aglA (Q9Z3R8); Sinorhizobium meliloti [Willis 1999]
- aglU (A2QJF7); Aspergillus niger [Chen 2010, Zhao 2017]
- AGLUI (B6V6H0); Rhodnius prolixus [Mury 2009]
- CWH41 (Q2V621); Candida albicans [Frade-Perez 2010]
- GAA (P10253); Homo sapiens [Yoshimizu 2008, Schneider 2016]
- gluFA (Q5K3Q3); Ferroplasma acidiphilum, Ferroplasma acidiphilum DSM 12658 [Ferrer 2005]
- glyFa2 (Q2PCE2), glyFa1 (Q2PCE3), gluFA (Q5K3Q3); Ferroplasma acidiphilum [Golyshina 2006]
- gsj (Q33E90); Geobacillus sp. HTA-462 [Shirai 2008]
- HBGase II (J9SJ08) (gene AciHBGase II); Apis cerana indica [Kaewmuangmoon 2013]
- HFgla1 (E1CJT1); Cyberlindnera fabianii, Cyberlindnera fabianii J640 [Kato 2011]
- jbgI (A1IHL0) (jbgI (A1IHL0): alpha-glucosidase I; Japanese honeybee); Apis cerana japonica [Wongchawalit 2006]
- MAL12 (P53341); Saccharomyces cerevisiae [Dimitrijevic 2012]
- MAL32 (P38158), MAL12 (P53341); Saccharomyces cerevisiae, Saccharomyces cerevisiae ATCC 204508 [Sun 2018]
- malA (D0KQM8); Saccharolobus solfataricus, Saccharolobus solfataricus 98/2 [Haseltine 1999a]
- malA (F9VPH0); Sulfurisphaera tokodaii, Sulfurisphaera tokodaii 7 [Park 2013]
- malA (P0CD66); Saccharolobus solfataricus [Hakamata 2009]
- malA (P0CD66) (gene malA); Saccharolobus solfataricus [Ernst 2006]
- malA (P0CD66) (malA; strains 98/2 and P2, gene malA); Saccharolobus solfataricus [Rolfsmeier 1998]
- malA (Q4J9M3); Sulfolobus acidocaldarius, Sulfolobus acidocaldarius DSM 639 [Choi 2013]
- malZ (P21517); Escherichia coli [Paul 2008]
- MGAM (O43451); Homo sapiens [Sim 2008, Flanagan 2009, Roy 2014]
- Mgam (Q6XK23), Mgam (Q6XK24) (Mgam (Q6XK23): fragment; Mgam (Q6XK24): fragment); Mus musculus [Quezada-Calvillo 2007a]
- palH (Q9AI65) (palH (Q9AI65): strain DSM448, gene palH); Erwinia rhapontici [Hall 2009]
- palH (Q9AI65) (strain DSM448, gene palH); Erwinia rhapontici DSM 448 [Hall 2009]
- Q43763; Hordeum vulgare [Frandsen 2000]
- Q6L2X4 (strain DSM 9790, gene aglA); Picrophilus torridus [Angelov 2006]
- Q9F234 (3 alpha-glucosidases I, II, and III); Bacillus thermoamyloliquefaciens [Kashiwabara 2000]
- Q9R5L9 (Q9R5L9: i.e. Bacillus stearothermophilus); Geobacillus stearothermophilus, Geobacillus stearothermophilus U2 [Chen 2018]
- Ta0298 (Q9HLD0); Thermoplasma acidophilum [Park 2014, Seo 2011, Hwang 2012]
- TT_P0221 (Q745T6) (DSM 7039, gene TTC0107); Thermus thermophilus HB27, Thermus thermophilus HB27 HB27 / ATCC BAA-163 / DSM 7039 [Alarico 2008]
- TTE0006 (Q8RDL1); Caldanaerobacter subterraneus subsp. tengcongensis MB4 [Zhou 2009]
- TTE0006 (Q8RDL1) (gene gluA); Caldanaerobacter subterraneus subsp. tengcongensis [Zhou 2010]
- TTHA0481 (Q5SL12); Thermus thermophilus HB8 [Alarico 2008]

References:
[Matsui 1988] Matsui, H.; Ito, H.; Chiba, S. Low molecular-activity alpha-glucosidase from ungerminated rice seed (1988), Agric. Biol. Chem., 52, 1859-1860.
[Giblin 1987] Giblin, M.; Kelly, C.T.; Fogarty, W.M. Thermostable alpha-glucosidase produced by Bacillus caldovelox DSM411 (1987), Can. J. Microbiol., 33, 614-618.
[O'Mahony 1987] O'Mahony, M.R.; Kelly, C.T.; Fogarty, W.M. Purification and characterization of the extracellular maltase of Paecilomyces varioti CMI 16196 (1987), Biotechnol. Lett., 9, 317-322.
[Olusanya 1986] Olusanya, O.; Olutiola, P.O. Characterization of maltase from enteropathogenic Escherichia coli (1986), FEMS Microbiol. Lett., 36, 239-244.
[Kelly 1986] Kelly, C.T.; Giblin, M.; Fogarty, W.M. Resolution, purification, characterization of two extracellular glucohydrolases, alpha-glucosidase and maltase, of Bacillus licheniformis (1986), Can. J. Microbiol., 32, 342-347.
[Kelly 1985] Kelly, C.T.; Moriarty, M.E.; Fogarty, W.M. Thermostable extracellular alpha-amylase and alpha-glucosidase of Lipomyces starkeyi (1985), Appl. Microbiol. Biotechnol., 22, 352-358.
[Yamasaki 1985a] Yamasaki, Y.; Konno, H. Three forms of alpha-glucosidase from suspension-cultured rice cells (1985), Agric. Biol. Chem., 49, 3383-3390.
[Yamasaki 1985b] Yamasaki, Y.; Konno, H. Two forms of alpha-glucosidase from soybean callus (1985), Agric. Biol. Chem., 49, 849-850.
[Thirunavukkarasu 1984] Thirunavukkarasu, M.; Priest, F.G. Purification and characterization of an extracellular and a cellular alpha-glucosidase from Bacillus licheniformis (1984), J. Gen. Microbiol., 130, 3135-3141.
[Brizova 1992] Brizova, K.; Kralova, B.; Demnerova, K. Isolation and characterization of alpha-glucosidase from Aspergillus niger (1992), J. Chromatogr., 593, 125-131.
[Li 1983] Li, K.B.; Chan, K.Y. Production and properties of alpha-glucosidase from Lactobacillus acidophilus (1983), Appl. Environ. Microbiol., 46, 1380-1387.
[Kelly 1983] Kelly, C.T.; O'Reilly, F.; Fogarty, W.M. Extracellular alpha-glucosidase of an alkalophilic microorganism, Bacillus sp. ATCC 21591 (1983), FEMS Microbiol. Lett., 20, 55-59.
[Matsui 1981] Matsui, H.; Yazawa, I.; Chiba, S. Purification and substrate specificity of sweet corn alpha-glucosidase (1981), Agric. Biol. Chem., 45, 887-894.
[Yamasaki 1980] Yamasaki, Y.; Suzuki, Y. Two forms of alpha-glucosidase from rice seeds at the milky stage (1980), Agric. Biol. Chem., 44, 707-715.
[Peruffo 1978] Peruffo, A.D.B.; Renosto, F.; Pallavicini, C. alpha-Glucosidase from grape berries: partial purification and characterization (1978), Planta, 142, 195-201.
[Yamasaki 1978] Yamasaki, Y.; Suzuki, Y. Purification and properties of alpha-glucosidase and glucoamylase from Lentinus edodes (Berk.) Sing. (1978), Agric. Biol. Chem., 42, 971-980.
[Takahashi 1971] Takahashi, N.; Shimomura, T.; Chiba, S. Studies on alpha-glucosidase in rice. Part I. Isolation and some properties of alpha-glucosidase I and alpha-glucosidase II (1971), Agric. Biol. Chem., 35, 2015-2024.
[Martiniuk 1981] Martiniuk, F.; Hirschhorn, R. Characterization of neutral isozymes of human alpha-glucosidase: differences in substrate specificity, molecular weight and electrophoretic mobility (1981), Biochim. Biophys. Acta, 658, 248-261.
[Bruni 1970] Bruni, C.B.; Sica, V.; Auricchio, F.; Covelli, I. Further kinetic and structural characterization of the lysosomal alpha-D-glucoside glucohydrolase from cattle liver (1970), Biochim. Biophys. Acta, 212, 470-477.
[Reiser 1995] Reiser, V.; Gasperik, J. Purification and characterization of the cell-wall-associated and extracellular alpha-glucosidase from Saccharomyces fibuligera (1995), Biochem. J., 308, 753-760.
[Monroe 1999] Monroe, J.D.; Gough, C.M.; Chandler, L.E.; Loch, C.M.; Ferrante, J.E.; Wright, P.W. Structure, properties, and tissue localization of apoplastic alpha-glucosidase in crucifers (1999), Plant Physiol., 119, 385-397.
[Frandsen 2000] Frandsen, T.P.; Lok, F.; Mirgorodskaya, E.; Roepstorff, P.; Svensson, B. Purification, enzymatic characterization, and nucleotide sequence of a high-isoelectric-point alpha-glucosidase from barley malt (2000), Plant Physiol., 123, 275-286.
[Beers 1990] Beers, E.P.; Duke, S.H.; Henson, C.A. Partial characterization and subcellular localization of three alpha-glucosidase isoforms in pea (Pisum sativum L.) seedlings (1990), Plant Physiol., 94, 738-744.
[Mehrani 1993] Mehrani, H.; Storey, K.B. Characterization of alpha-glucosidases from rainbow trout liver (1993), Arch. Biochem. Biophys., 306, 188-194.
[Duan 1995] Duan, K.J.; Sheu, D.C.; Lin, C.T. Transglucosylation of a fungal alpha-glucosidase. The enzyme properties and correlation of isomaltooligosaccharide production (1995), Ann. N. Y. Acad. Sci., 750, 325-328.
[Nakao 1994] Nakao, M.; Nakayama, T.; Harada, M.; Kakudo, A.; Ikemoto, H.; Kobayashi, S.; Shibano, Y. Purification and characterization of a Bacillus sp. SAM1606 thermostable alpha-glucosidase with transglucosylation activity (1994), Appl. Microbiol. Biotechnol., 41, 337-343.
[Saha 1991] Saha, B.C.; Zeikus, J.G. Characterization of thermostable alpha-glucosidase from Clostridium thermosulfuricum 39E (1991), Appl. Microbiol. Biotechnol., 35, 568-571.
[Saha 1993] Saha, B.C.; Bothast, R.J. Production and characteristics of an intracellular alpha-glucosidase from a color variant strain of Aureobasidium pullulans (1993), Curr. Microbiol., 27, 73-77.
[Smith 1991] Smith, K.A.; Salyers, A.A. Characterization of a neopullulanase and an alpha-glucosidase from Bacteroides thetaiotaomicron 95-1 (1991), J. Bacteriol., 173, 2962-2968.
[Jacoboson 2001] Jacoboson, R.L.; Schlein, Y. Phlebotomus papatasi and Leishmania major parasites express alpha-amylase and alpha-glucosidase (2001), Acta Trop., 78, 41-49.
[Jacobson 2001] Jacobson, R.L.; Schlein, Y.; Eisenberger, C.L. The biological function of sand fly and Leishmania glycosidases (2001), Med. Microbiol. Immunol., 190, 51-55.
[Kato 2002] Kato, N.; Suyama, S.; Shirokane, M.; Kato, M.; Kobayashi, T.; Tsukagoshi, N. Novel alpha-glucosidase from Aspergillus nidulans with strong transglycosylation activity (2002), Appl. Environ. Microbiol., 68, 1250-1256.
[Kashiwabara 2000] Kashiwabara, S.I.; Azuma, S.; Tsuduki, M.; Suzuki, Y. The primary structure of the subunit in Bacillus thermoamyloliquefaciens KP1071 molecular weight 540,000 homohexameric alpha-glucosidase II belonging to the glycosyl hydrolase family 31 (2000), Biosci. Biotechnol. Biochem., 64, 1379-1393.
[Nishimoto 2001] Nishimoto, M.; Kubota, M.; Tsuji, M.; Mori, H.; Kimura, A.; Matsui, H.; Chiba, S. Purification and substrate specificity of honeybee, Apis mellifera L., alpha-glucosidase III (2001), Biosci. Biotechnol. Biochem., 65, 1610-1616.
[Raasch 2000] Raasch, C.; Streit, W.; Schanzer, J.; Bibel, M.; Gosslar, U.; Liebl, W. Thermotoga maritima AglA, an extremely thermostable NAD+-, Mn2+-, and thiol-dependent alpha-glucosidase (2000), Extremophiles, 4, 189-200.
[Nashiru 2001] Nashiru, O.; Koh, S.; Lee, S.Y.; Lee, D.S. Novel alpha-glucosidase from extreme thermophile Thermus caldophilus GK24 (2001), J. Biochem. Mol. Biol., 34, 347-354.
[Ter Kuile 2000] Ter Kuile, B.H.; Hrdy, I.; Sanchez, L.B.; Muller, M. Purification and specificity of two alpha-glucosidase isoforms of the parasitic protist Trichomonas vaginalis (2000), J. Eukaryot. Microbiol., 47, 440-442.
[Chang 2001] Chang, S.T.; Parker, K.N.; Bauer, M.W.; Kelly, R.M. alpha-Glucosidase from Pyrococcus furiosus (2001), Methods Enzymol., 330, 260-269.
[Taylor 2001] Taylor, M.A.; Ross, H.A.; McRae, D.; Wright, F.; Viola, R.; Davies, H.V. Copy-DNA cloning and characterisation of a potato alpha-glucosidase: expression in Escherichia coli and effects of down-regulation in transgenic potato (2001), Planta, 213, 258-264.
[Okuyama 2005] Okuyama, M.; Tanimoto, Y.; Ito, T.; Anzai, A.; Mori, H.; Kimura, A.; Matsui, H.; Chiba, S. Purification and characterization of the hyper-glycosylated extracellular alpha-glucosidase from Schizosaccharomyces pombe (2005), Enzyme Microb. Technol., 37, 472-480.
[Ernst 2005] Ernst, H.A.; Willemoes, M.; Lo Leggio, L.; Leonard, G.; Blum, P.; Larsen, S. Characterization of different crystal forms of the alpha-glucosidase MalA from Sulfolobus solfataricus (2005), Acta Crystallogr. Sect. F, 61, 1039-1042.
[Hakamata 2005] Hakamata, W.; Muroi, M.; Kadokura, K.; Nishio, T.; Oku, T.; Kimura, A.; Chiba, S.; Takatsuki, A. Aglycon specificity profiling of alpha-glucosidases using synthetic probes (2005), Bioorg. Med. Chem. Lett., 15, 1489-1492.
[Yamamoto 2004] Yamamoto, K.; Nakayama, A.; Yamamoto, Y.; Tabata, S. Val216 decides the substrate specificity of alpha-glucosidase in Saccharomyces cerevisiae (2004), Eur. J. Biochem., 271, 3414-3420.
[Ogawa 2006] Ogawa, M.; Nishio, T.; Minoura, K.; Uozumi, T.; Wada, M.; Hashimoto, N.; Kawachi, R.; Oku, T. Recombinant alpha-glucosidase from Aspergillus niger. Overexpression by Emericella nidulans, purification and characterization (2006), J. Appl. Glycosci., 53, 13-16.
[Ernst 2006] Ernst, H.A.; Lo Leggio, L.; Willemoes, M.; Leonard, G.; Blum, P.; Larsen, S. Structure of the Sulfolobus solfataricus alpha-glucosidase: implications for domain conservation and substrate recognition in GH31 (2006), J. Mol. Biol., 358, 1106-1124.
[Yamasaki 2005] Yamasaki, Y.; Fujimoto, M.; Kariya, J.; Konno, H. Purification and characterization of an alpha-glucosidase from germinating millet seeds (2005), Phytochemistry, 66, 851-857.
[Naested 2006] Naested, H.; Kramhoft, B.; Lok, F.; Bojsen, K.; Yu, S.; Svensson, B. Production of enzymatically active recombinant full-length barley high pI alpha-glucosidase of glycoside family 31 by high cell-density fermentation of Pichia pastoris and affinity purification (2006), Protein Expr. Purif., 46, 56-63.
[Marin 2006] Marin, D.; Linde, D.; Lobato, M.F. Purification and biochemical characterization of an alpha-glucosidase from Xanthophyllomyces dendrorhous (2006), Yeast, 23, 117-125.
[Wongchawalit 2006] Wongchawalit, J.; Yamamoto, T.; Nakai, H.; Kim, Y.M.; Sato, N.; Nishimoto, M.; Okuyama, M.; Mori, H.; Saji, O.; Chanchao, C.; Wongsiri, S.; Surarit, R.; Svasti, J.; Chiba, S.; Kimura, A. Purification and characterization of alpha-glucosidase I from Japanese honeybee (Apis cerana japonica) and molecular cloning of its cDNA (2006), Biosci. Biotechnol. Biochem., 70, 2889-2898.
[Zhang 2006] Zhang, H.; Kallwass, H.; Young, S.P.; Carr, C.; Dai, J.; Kishnani, P.S.; Millington, D.S.; Keutzer, J.; Chen, Y.T.; Bali, D. Comparison of maltose and acarbose as inhibitors of maltase-glucoamylase activity in assaying acid alpha-glucosidase activity in dried blood spots for the diagnosis of infantile Pompe disease (2006), Genet. Med., 8, 302-306.
[Rolfsmeier 1998] Rolfsmeier, M.; Haseltine, C.; Bini, E.; Clark, A.; Blum, P. Molecular characterization of the alpha-glucosidase gene (malA) from the hyperthermophilic archaeon Sulfolobus solfataricus (1998), J. Bacteriol., 180, 1287-1295.
[Angelov 2006] Angelov, A.; Putyrski, M.; Liebl, W. Molecular and biochemical characterization of alpha-glucosidase and alpha-mannosidase and their clustered genes from the thermoacidophilic archaeon Picrophilus torridus (2006), J. Bacteriol., 188, 7123-7131.
[Tsujimoto 2007] Tsujimoto, Y.; Tanaka, H.; Takemura, R.; Yokogawa, T.; Shimonaka, A.; Matsui, H.; Kashiwabara, S.; Watanabe, K.; Suzuki, Y. Molecular determinants of substrate recognition in thermostable alpha-glucosidases belonging to glycoside hydrolase family 13 (2007), J. Biochem., 142, 87-93.
[Sim 2008] Sim, L.; Quezada-Calvillo, R.; Sterchi, E.E.; Nichols, B.L.; Rose, D.R. Human intestinal maltase-glucoamylase: crystal structure of the N-terminal catalytic subunit and basis of inhibition and substrate specificity (2008), J. Mol. Biol., 375, 782-792.
[Harinantenaina 2008] Harinantenaina, L.; Matsunami, K.; Otsuka, H.; Kawahata, M.; Yamaguchi, K.; Asakawa, Y. Secondary metabolites of Cinnamosma madagascariensis and their alpha-glucosidase inhibitory properties (2008), J. Nat. Prod., 71, 123-126.
[Quezada-Calvillo 2007a] Quezada-Calvillo, R.; Robayo-Torres, C.C.; Opekun, A.R.; Sen, P.; Ao, Z.; Hamaker, B.R.; Quaroni, A.; Brayer, G.D.; Wattler, S.; Nehls, M.C.; Sterchi, E.E.; Nichols, B.L. Contribution of mucosal maltase-glucoamylase activities to mouse small intestinal starch alpha-glucogenesis (2007), J. Nutr., 137, 1725-1733.
[Giannesi 2006] Giannesi, G.C.; Polizeli, M.de L.; Terenzi, H.F.; Jorge, J.A. A novel alpha-glucosidase from Chaetomium thermophilum var. coprophilum that converts maltose into trehalose: Purification and partial characterisation of the enzyme (2006), Process Biochem., 41, 1729-1735.
[Martini 2007] Martini, A.C.; Molina, R.I.; Vincenti, L.M.; Santillan, M.E.; Stutz, G.; Ruiz, R.D.; Fiol de Cuneo, M. Neutral alpha-glucosidase activity in mouse: a marker of epididymal function? (2007), Reprod. Fertil. Dev., 19, 563-568.
[Lehner 2006] Lehner, A.; Riedel, K.; Rattei, T.; Ruepp, A.; Frishman, D.; Breeuwer, P.; Diep, B.; Eberl, L.; Stephan, R. Molecular characterization of the alpha-glucosidase activity in Enterobacter sakazakii reveals the presence of a putative gene cluster for palatinose metabolism (2006), Syst. Appl. Microbiol., 29, 609-625.
[Yoshimizu 2008] Yoshimizu, M.; Tajima, Y.; Matsuzawa, F.; Aikawa, S.; Iwamoto, K.; Kobayashi, T.; Edmunds, T.; Fujishima, K.; Tsuji, D.; Itoh, K.; Ikekita, M.; Kawashima, I.; Sugawara, K.; Ohyanagi, N.; Suzuki, T.; Togawa, T.; Ohno, K.; Sakuraba, H. Binding parameters and thermodynamics of the interaction of imino sugars with a recombinant human acid alpha-glucosidase (alglucosidase alfa): insight into the complex formation mechanism (2008), Clin. Chim. Acta, 391, 68-73.
[Alarico 2008] Alarico, S.; da Costa, M.S.; Empadinhas, N. Molecular and physiological role of the trehalose-hydrolyzing alpha-glucosidase from Thermus thermophilus HB27 (2008), J. Bacteriol., 190, 2298-2305.
[Coleri 2009] Coleri, A.; Cokmus, C.; Ozcan, B.; Akkoc, N.; Akcelik, M. Isolation of alpha-glucosidase-producing thermophilic bacilli from hot springs of Turkey (2009), Mikrobiologiia, 78, 68-78.
[Shirai 2008] Shirai, T.; Hung, V.S.; Morinaka, K.; Kobayashi, T.; Ito, S. Crystal structure of GH13 alpha-glucosidase GSJ from one of the deepest sea bacteria (2008), Proteins, 73, 126-133.
[Paul 2008] Paul, S.; Chaudhuri, T. K. Chaperone mediated solubilization of 69-kDa recombinant maltodextrin glucosidase in Escherichia coli (2008), J. Appl. Microbiol., 104, 35-41.
[Frade-Perez 2010] Frade-Perez, M.D.; Hernandez-Cervantes, A.; Flores-Carreon, A.; Mora-Montes, H.M. Biochemical characterization of Candida albicans alpha-glucosidase I heterologously expressed in Escherichia coli (2010), Antonie van Leeuwenhoek, 98, 291-298.
[Hall 2009] Hall, B.G.; Pikis, A.; Thompson, J. Evolution and biochemistry of family 4 glycosidases: implications for assigning enzyme function in sequence annotations (2009), Mol. Biol. Evol., 26, 2487-2497.
[Hakamata 2009] Hakamata, W.; Kurihara, M.; Okuda, H.; Nishio, T.; Oku, T. Design and screening strategies for alpha-glucosidase inhibitors based on enzymological information (2009), Curr. Top. Med. Chem., 9, 3-12.
[Flanagan 2009] Flanagan, J.J.; Rossi, B.; Tang, K.; Wu, X.; Mascioli, K.; Donaudy, F.; Tuzzi, M.R.; Fontana, F.; Cubellis, M.V.; Porto, C.; Benjamin, E.; Lockhart, D.J.; Valenzano, K.J.; Andria, G.; Parenti, G.; Do, H.V. The pharmacological chaperone 1-deoxynojirimycin increases the activity and lysosomal trafficking of multiple mutant forms of acid alpha-glucosidase (2009), Hum. Mutat., 30, 1683-1692.
[Chen 2010] Chen, D.L.; Tong, X.; Chen, S.W.; Chen, S.; Wu, D.; Fang, S.G.; Wu, J.; Chen, J. Heterologous expression and biochemical characterization of alpha-glucosidase from Aspergillus niger by Pichia pastroris (2010), J. Agric. Food Chem., 58, 4819-4824.
[Zhou 2009] Zhou, C.; Xue, Y.; Zhang, Y.; Zeng, Y.; Ma, Y. Recombinant expression and characterization of Thermoanaerobacter tengcongensis thermostable alpha-glucosidase with regioselectivity for high yield isomaltooligosaccharides synthesis (2009), J. Microbiol. Biotechnol., 19, 1547-1556.
[Mury 2009] Mury, F.B.; da Silva, J.R.; Ferreira, L.S.; dos Santos Ferreira, B.; de Souza-Filho, G.A.; de Souza-Neto, J.A.; Ribolla, P.E.; Silva, C.P.; do Nascimento, V.V.; Machado, O.L.; Berbert-Molina, M.A.; Dansa-Petretski, M. Alpha-glucosidase promotes hemozoin formation in a blood-sucking bug: an evolutionary history (2009), PLoS ONE, 4, e6966.
[Kato 2011] Kato, M.; Kitajima, T.; Iefuji, H. Isolation and characterization of glucoamylase from a wastewater treatment yeast Hansenula fabianii J640, and construction of expression vector (2011), Appl. Microbiol. Biotechnol., 90, 981-987.
[Zhou 2010] Zhou, C.; Xue, Y.; Ma, Y. Enhancing the thermostability of alpha-glucosidase from Thermoanaerobacter tengcongensis MB4 by single proline substitution (2010), J. Biosci. Bioeng., 110, 12-17.
[Haseltine 1999a] Haseltine, C.; Montalvo-Rodriguez, R.; Carl, A.; Bini, E.; Blum, P. Extragenic pleiotropic mutations that repress glycosyl hydrolase expression in the hyperthermophilic archaeon Sulfolobus solfataricus (1999), Genetics, 152, 1353-1361.
[Brown 1990] Brown, S.H.; Costantino, H.R.; Kelly, R.M. Characterization of amylolytic enzyme activities associated with the hyperthermophilic archaebacterium Pyrococcus furiosus (1990), Appl. Environ. Microbiol., 56, 1985-1991.
[Park 2013] Park, J.E.; Park, S.H.; Woo, J.Y.; Hwang, H.S.; Cha, J.; Lee, H. Enzymatic properties of a thermostable alpha-glucosidase from acidothermophilic crenarchaeon Sulfolobus tokodaii strain 7 (2013), J. Microbiol. Biotechnol., 23, 56-63.
[Schiraldi 2004] Schiraldi, C.; Martino, A.; Costabile, T.; Generoso, M.; Marotta, M.; De Rosa, M. Glucose production from maltodextrins employing a thermophilic immobilized cell biocatalyst in a packed-bed reactor (2004), Enzyme Microb. Technol., 34, 415-421.
[Haseltine 1999b] Haseltine, C.; Montalvo-Rodriguez, R.; Bini, E.; Carl, A.; Blum, P. Coordinate transcriptional control in the hyperthermophilic archaeon Sulfolobus solfataricus (1999), J. Bacteriol., 181, 3920-3927.
[Choi 2013] Choi, K.H.; Hwang, S.; Cha, J. Identification and characterization of MalA in the maltose/maltodextrin operon of Sulfolobus acidocaldarius DSM639 (2013), J. Bacteriol., 195, 1789-1799.
[Roy 2014] Roy, D.; Kumar, V.; Acharya, K.K.; Thirumurugan, K. Probing the binding of Syzygium-derived alpha-glucosidase inhibitors with N- and C-terminal human maltase glucoamylase by docking and molecular dynamics simulation (2014), Appl. Biochem. Biotechnol., 172, 102-114.
[Ferrer 2005] Ferrer, M.; Golyshina, O.V.; Plou, F.J.; Timmis, K.N.; Golyshin, P.N. A novel alpha-glucosidase from the acidophilic archaeon Ferroplasma acidiphilum strain Y with high transglycosylation activity and an unusual catalytic nucleophile (2005), Biochem. J., 391, 269-276.
[Nawaz 2015] Nawaz, M.; Karim, A.; Aman, A.; Marchetti, R.; Qader, S.; Molinaro, A. Continuous degradation of maltose: improvement in stability and catalytic properties of maltase (alpha-glucosidase) through immobilization using agar-agar gel as a support (2015), Bioprocess Biosyst. Eng., 38, 631-638.
[Dimitrijevic 2012] Dimitrijevic, A.; Velickovic, D.; Milosavic, N.; Bezbradica, D. Specificity of maltase to maltose in three different directions of reaction: hydrolytic, vanillyl alcohol glucoside and vanillyl alcohol isomaltoside synthesis (2012), Biotechnol. Prog., 28, 1450-1456.
[Golyshina 2006] Golyshina, O.V.; Golyshin, P.N.; Timmis, K.N.; Ferrer, M. The 'pH optimum anomaly' of intracellular enzymes of Ferroplasma acidiphilum (2006), Environ. Microbiol., 8, 416-425.
[Diaz-Sotomayor 2013] Diaz-Sotomayor, M.; Quezada-Calvillo, R.; Avery, S.E.; Chacko, S.K.; Yan, L.K.; Lin, A.H.; Ao, Z.H.; Hamaker, B.R.; Nichols, B.L. Maltase-glucoamylase modulates gluconeogenesis and sucrase-isomaltase dominates starch digestion glucogenesis (2013), J. Pediatr. Gastroenterol. Nutr., 57, 704-712.
[Kim 2014] Kim, K.T.; Rioux, L.E.; Turgeon, S.L. Alpha-amylase and alpha-glucosidase inhibition is differentially modulated by fucoidan obtained from Fucus vesiculosus and Ascophyllum nodosum (2014), Phytochemistry, 98, 27-33.
[Lin 2012] Lin, A.H.; Nichols, B.L.; Quezada-Calvillo, R.; Avery, S.E.; Sim, L.; Rose, D.R.; Naim, H.Y.; Hamaker, B.R. Unexpected high digestion rate of cooked starch by the Ct-maltase-glucoamylase small intestine mucosal alpha-glucosidase subunit (2012), PLoS ONE, 7, e35473.
[Zeng 2012] Zeng, Y.; Lü, Z.; Yan, L.; Oh, S.; Yang, J.; Lee, J.; Ye, Z. Towards alpha-glucosidase folding induced by trifluoroethanol: Kinetics and computational prediction (2012), Process Biochem., 47, 2284-2290.
[Kaewmuangmoon 2013] Kaewmuangmoon, J.; Kilaso, M.; Leartsakulpanich, U.; Kimura, K.; Kimura, A.; Chanchao, C. Expression of a secretory alpha-glucosidase II from Apis cerana indica in Pichia pastoris and its characterization (2013), BMC Biotechnol., 13, 16.
[Carvalho 2006] Carvalho, A.F.; Goncalves, A.Z.; da Silva, R.; Gomes, E. A specific short dextrin-hydrolyzing extracellular glucosidase from the thermophilic fungus Thermoascus aurantiacus 179-5 (2006), J. Microbiol., 44, 276-283 .
[De Oliveira 2016] De Oliveira, A.; Silvestre, M.; Garcia, N.; Alves-Prado, H.; Rodrigues, A.; Paz, M.; Fonseca, G.; Leite, R. Production and catalytic properties of amylases from Lichtheimia ramosa and Thermoascus aurantiacus by solid-state fermentation (2016), ScientificWorldJournal, 2016, 7323875 .
[Park 2014] Park, I.; Lee, H.; Cha, J. Glycoconjugates synthesized via transglycosylation by a thermostable alpha-glucosidase from Thermoplasma acidophilum and its glycosynthase mutant (2014), Biotechnol. Lett., 36, 789-796 .
[Willis 1999] Willis, L.; Walker, G. A novel Sinorhizobium meliloti operon encodes an alpha-glucosidase and a periplasmic-binding-protein-dependent transport system for alpha-glucosides (1999), J. Bacteriol., 181, 4176-4184 .
[Seo 2011] Seo, S.; Choi, K.; Hwang, S.; Kim, J.; Park, C.; Rho, J.; Cha, J. Characterization of the catalytic and kinetic properties of a thermostable Thermoplasma acidophilum alpha-glucosidase and its transglucosylation reaction with arbutin (2011), J. Mol. Catal. B, 72, 305-312 .
[Hwang 2012] Hwang, S.; Seo, S.; Park, I.; Choi, K.; Kim, D.; Cha, J. Improvement of transglycosylation efficiency using a glycosynthase mutant derived from Thermoplasma acidophilum alpha-glucosidase (2012), Korean J. Microbiol. Biotechnol., 40, 104-110 .
[Yang 2016] Yang, H.; Chan, A.L.; LaVallo, V.; Cheng, Q. Quantitation of alpha-glucosidase activity using fluorinated carbohydrate array and MALDI-TOF-MS (2016), ACS Appl. Mater. Interfaces, 8, 2872-2878 .
[Casa-Villegas 2017] Casa-Villegas, M.; Marin-Navarro, J.; Polaina, J. Synthesis of isomaltooligosaccharides by Saccharomyces cerevisiae cells expressing Aspergillus niger alpha-glucosidase (2017), ACS omega, 2, 8062-8068 .
[Li 2019] Li, J.P.; Zhang, X.Z.; Wu, J.G.; Liang, Z.Y.; Tian, Y.H.; Chen, C.; Tang, Y.G.; Zhang, F.B. Seminal plasma neutral alpha-glucosidase activity as an early predictor of patency and natural pregnancy after microsurgical vasoepididymostomy (2019), Andrologia, 2019, e13235 .
[Ma 2017] Ma, M.; Okuyama, M.; Sato, M.; Tagami, T.; Klahan, P.; Kumagai, Y.; Mori, H.; Kimura, A. Effects of mutation of Asn694 in Aspergillus niger alpha-glucosidase on hydrolysis and transglucosylation (2017), Appl. Microbiol. Biotechnol., 101, 6399-6408 .
[Jhong 2015] Jhong, C.; Riyaphan, J.; Lin, S.; Chia, Y.; Weng, C. Screening alpha-glucosidase and alpha-amylase inhibitors from natural compounds by molecular docking in silico (2015), Biofactors, 41, 242-251 .
[Jung 2016] Jung, J.H.; Seo, D.H.; Holden, J.F.; Kim, H.S.; Baik, M.Y.; Park, C.S. Broad substrate specificity of a hyperthermophilic alpha-glucosidase from Pyrobaculum arsenaticum (2016), Food Sci. Biotechnol., 25, 1665-1669 .
[Wang 2017a] Wang, J.; Li, W.; Niu, D.; Singh, S.; Lu, F.; Liu, X. Improved synthesis of isomaltooligosaccharides using immobilized alpha-glucosidase in organic-aqueous media (2017), Food Sci. Biotechnol., 26, 731-738 .
[Wang 2017b] Wang, S.; Wang, Q.; Zhou, Y.; Lu, Z.; Zhang, G.; Ma, Y. A new GH13 alpha-glucosidase from alkaliphilic Bacillus pseudofirmus 703 with both exo-alpha-1, 4-glucosidase and oligo-1, 6-glucosidase activities toward amylopectin (2017), Int. J. Biol. Macromol., 101, 973-982 .
[Kim 2017] Kim, N.R.; Jeong, D.W.; Ko, D.S.; Shim, J.H. Characterization of novel thermophilic alpha-glucosidase from Bifidobacterium longum (2017), Int. J. Biol. Macromol., 99, 594-599 .
[Zhao 2017] Zhao, N.; Xu, Y.; Wang, K.; Zheng, S. Synthesis of isomalto-oligosaccharides by Pichia pastoris displaying the Aspergillus niger alpha-glucosidase (2017), J. Agric. Food Chem., 65, 9468-9474 .
[Sun 2018] Sun, H.; Song, W.; Zhang, L.; Yang, X.; Zhu, Z.; Ma, R.; Wang, D. Structural characterization and inhibition on alpha-glucosidase of a novel oligosaccharide from barley malt (2018), J. Cereal Sci., 82, 82-93 .
[Schneider 2016] Schneider, J.L.; Balu-Iyer, S.V. Phosphatidylserine converts immunogenic recombinant human acid alpha-glucosidase to a tolerogenic form in a mouse model of Pompe disease (2016), J. Pharm. Sci., 105, 3097-3104 .
[Cuebas-Irizarry 2017] Cuebas-Irizarry, M.F.; Irizarry-Caro, R.A.; Lopez-Morales, C.; Badillo-Rivera, K.M.; Rodriguez-Minguela, C.M.; Montalvo-Rodriguez, R. Cloning and molecular characterization of an alpha-glucosidase (MalH) from the halophilic archaeon Haloquadratum walsbyi (2017), Life, 7, E46 .
[Chen 2018] Chen, P.; Xu, R.; Wang, J.; Wu, Z.; Yan, L.; Zhao, W.; Liu, Y.; Ma, W.; Shi, X.; Li, H. Starch biotransformation into isomaltooligosaccharides using thermostable alpha-glucosidase from Geobacillus stearothermophilus (2018), PeerJ, 6, e5086 .
[Luo 2016] Luo, T.; Lee, J.; Lue, Z.R.; Mu, H.; Yue, L.M.; Park, Y.D.; Ye, Z.M. Effect of cadmium ion on alpha-glucosidase An inhibition kinetics and molecular dynamics simulation integration study (2016), Protein J., 35, 218-224 .